A KEGG ortholog group

Reactions catalysed:
D-Ribitol 5-phosphate + NAD+ <=> D-Ribulose 5-phosphate + NADH + H+ (R01524)
D-Ribitol 5-phosphate + NADP+ <=> D-Ribulose 5-phosphate + NADPH + H+ (R01525)

Pathways:
Pentose and glucuronate interconversions (map00040)
Metabolic pathways (map01100)

Functional classification:
Enzymes > 1. Oxidoreductases > 1.1  Acting on the CH-OH group of donors > 1.1.1  With NAD+ or NADP+ as acceptor > 1.1.1.137  ribitol-5-phosphate 2-dehydrogenase

This ortholog is ribulose-5-phosphate 2-dehydrogenase.
KEGG ortholog K21680
EC: 1.1.1.137

Cross-references:
COG: COG1063
GO: 0050256

References:
Zivkovic M et al. Exopolysaccharide production and ropy phenotype are determined by two gene clusters in putative probiotic strain Lactobacillus paraplantarum BGCG11. Appl Environ Microbiol 81:1387-96 (2015) doi:10.1128/AEM.03028-14
